Signal Transducer and Activator of Transcription 5a/b: Biomarker and Therapeutic Target in Prostate and Breast Cancer
Signal Transducer and Activator of Transcription 5a/b: Biomarker and Therapeutic Target in Prostate and Breast Cancer. Mateusz Koptyra, et al. Int J Biochem Cell Biol. ;43(10):1417-1421. PMC3163765, F2

The Jak2-Stat5 signaling cascade involves stimulation of the prolactin receptor (PrlR) followed by transphosphorylation and activation of receptor – associated kinase Jak2. Stat5a/b is recruited to the active receptor through its SH2 domain. Following Jak2-mediated Stat5a/b phosphorylation, active Stat5a/b forms a dimer and translocates to the nucleus. The Stat5a/b dimer recognizes and binds GAS elements (TTC(C/T)N(G/A)GAA) on the DNA, initiating transcription of target genes. In human prostate cancer cells, active Stat5a/b transcriptionally synergizes, physically interacts, and enhances nuclear localization of active androgen receptor (AR).

Possible Homo sapiens genes, matched automatically to the figure's text: JAK2, STAT5A, STAT5B, AR
